MNXR186251: reaction in the MetaNetX namespace

Reaction: D-Amino-Acids + an uncharged tRNA = D-aminoacyl-tRNAs + H2O
Not balanced or not checked.
Compounds:
- D-Amino-Acids (MNXM507461; seedM:cpd26810), C2H4NO2*, charge 0, SMILES [*][C@@H]([NH3+])C(=O)[O-]
- an uncharged tRNA (MNXM7850; metacycM:tRNAs), C28H34N11O21P3*, charge -3, SMILES [*]OP(=O)([O-])OC[C@H]1O[C@@H](N2C=CC(N)=NC2=O)[C@H](O)[C@@H]1OP(=O)([O-])OC[C@H]1O[C@@H](N2C=CC(N)=NC2=O)[C@H](O)[C@@H]1OP(=O)([O-])OC[C@H]1O[C@@H](N2C=NC3=C(N)N=CN=C32)[C@H](O)[C@@H]1O
- D-aminoacyl-tRNAs (MNXM744377; seedM:cpd37193), C30H37N12O22P3*2, charge -2, SMILES [*]OP(=O)([O-])OC[C@H]1O[C@@H](N2C=CC(N)=NC2=O)[C@H](O)[C@@H]1OP(=O)([O-])OC[C@H]1O[C@@H](N2C=CC(N)=NC2=O)[C@H](O)[C@@H]1OP(=O)([O-])OC[C@H]1O[C@@H](N2C=NC3=C(N)N=CN=C32)[C@H](OC(=O)[C@@H]([*])[NH3+])[C@@H]1O
- H2O (WATER; mnx:WATER), H2O, charge 0, SMILES [H]O[H]

The same reaction in each source database:
- ModelSEED rxn45352: H2O + D-aminoacyl-tRNAs = H+ + D-Amino-Acids + tRNAs
